EC 1.2.1.89: D-glyceraldehyde dehydrogenase (NADP(+))

Reaction catalysed:
- D-glyceraldehyde + NADP(+) + H2O = (R)-glycerate + NADPH + 2 H(+)
Other names: GADH; glyceraldehyde dehydrogenase
Comments:
- The enzyme from the archaea Thermoplasma acidophilum and Picrophilus torridus is involved in the non-phosphorylative Entner-Doudoroff pathway, cf. EC 1.2.99.8.
Class: Oxidoreductases (EC 1.-.-.-) > Acting on the aldehyde or oxo group of donors (EC 1.2.-.-) > With NAD(+) or NADP(+) as acceptor (EC 1.2.1.-)
Rhea reactions: D-glyceraldehyde + NADP(+) + H2O = (R)-glycerate + NADPH + 2 H(+) (RHEA:40163)
Pathways recorded on its proteins:
- Carbohydrate degradation; glycolysis (2)

Swiss-Prot proteins (2 in 2 organisms):
- Picrophilus torridus (strain ATCC 700027 / DSM 9790 / JCM 10055 / NBRC 100828 / KAW 2/3): PTO0332 (Q6L285)
- Thermoplasma acidophilum (strain ATCC 25905 / DSM 1728 / JCM 9062 / NBRC 15155 / AMRC-C165): Ta0809 (Q9HK01)
